Kif4: innate immunity interactions
Curated in InnateDB. Organism: Mus musculus.

Eed interacts with Kif4 (physical association). coimmunoprecipitation, stem cell, embryo, PMID 24457600; affinity chromatography technology, PMID 24457600